isonicotinamide
Mus musculus, Comparative Toxicogenomics Database, MeSH C027681

Isonicotinamide results in decreased expression of mRNA:
- Fabp4, Pparg (PMID 16813520)

Isonicotinamide results in increased expression of mRNA:
- Fabp4, Tnfrsf11b (PMID 16813520)
